1,2-benzisothiazoline-3-one
Homo sapiens, Comparative Toxicogenomics Database, MeSH C015699

1,2-benzisothiazoline-3-one results in increased expression of mRNA:
- MAFF, MT2A, NQO1, TXN (PMID 20491607)

1,2-benzisothiazoline-3-one results in decreased activity of protein:
- ESR1 (PMID 14702633)

Interactions in context:
- 1,2-benzisothiazoline-3-one inhibits the reaction [Estradiol results in increased expression of E2F1 mRNA] (PMID 14702633)
- 1,2-benzisothiazoline-3-one inhibits the reaction [Estradiol results in increased expression of E2F1 protein] (PMID 14702633)
- 1,2-benzisothiazoline-3-one inhibits the reaction [Estradiol results in increased activity of ESR1 protein] (PMID 14702633)
